MNXR205927: reaction in the MetaNetX namespace

Reaction: Phosphatidylcholine (MNXM1564056) + cholesterol (MNXM726122) = cholesterol ester (MNXM1564118) + 1-tetracosanoyl-sn-glycero-3-phosphocholine (MNXM60768)
Not balanced or not checked.
Compounds:
- Phosphatidylcholine (MNXM1564056; vmhM:pchol_hs), C10H18NO8P*2, charge 0, SMILES [*]C(=O)OCC(COP(=O)([O-])OCC[N+](C)(C)C)OC([*])=O
- cholesterol (MNXM726122; chebi:16113), C27H46O, charge 0, SMILES CC(C)CCC[C@@H](C)[C@H]1CC[C@H]2[C@@H]3CC=C4C[C@@H](O)CC[C@]4(C)[C@H]3CC[C@]12C
- cholesterol ester (MNXM1564118; vmhM:xolest2_hs), C28H45O2*, charge 0, SMILES [*]C(=O)O[C@H]1CC[C@@]2(C)C(=CC[C@H]3[C@@H]4CC[C@H]([C@H](C)CCCC(C)C)[C@@]4(C)CC[C@@H]32)C1
- 1-tetracosanoyl-sn-glycero-3-phosphocholine (MNXM60768; chebi:86260), C32H66NO7P, charge 0, SMILES CCCCCCCCCCCCCCCCCCCCCCCC(=O)OC[C@@H](O)COP(=O)([O-])OCC[N+](C)(C)C

The same reaction in each source database:
- VMH LCAT50e: cholesterol + Phosphatidylcholine => cholesterol ester + 1-Lignocericylglycerophosphocholine (24:0), Lysopc A C24
